Organism: Homo sapiens
Source: DisGeNet, disease

Members (11):
- CYP2A6, ELN, EPHX1, HMOX1, ITGB6, MMP12, MMP2, MMP9, SERPINA1, TGFB1, TNF

Category: Panacinar Emphysema